MNXR145048: D-Glucuronate 1-phosphate exchange

Reaction: 1-phospho-alpha-D-glucuronate (MNXM1103867) [side 1] = 1-phospho-alpha-D-glucuronate (MNXM1103867) [side 2]
Mass and charge balanced. Transport between compartments.

The same reaction in each source database:
- BiGG EX_glcur1p_e (D-Glucuronate 1-phosphate exchange): D-Glucuronate 1-phosphate [model boundary] = D-Glucuronate 1-phosphate [extracellular]
- BiGG GLCUR1Ptex (D-glucuronate 1-phosphate transport via diffusion (extracellular to periplasm)): D-Glucuronate 1-phosphate [periplasm] = D-Glucuronate 1-phosphate [extracellular]
- ModelSEED rxn08621 (D-glucuronate 1-phosphate transport via diffusion (extracellular to periplasm); D-glucuronate 1-phosphate transport via diffusion; GLCUR1Ptex): D-Glucuronate 1-phosphate [inside] = D-Glucuronate 1-phosphate [outside]
- ModelSEED rxn33466 (TR_met538_c_v): 1-Phospho-alpha-D-glucuronate [inside] = 1-Phospho-alpha-D-glucuronate [outside]
